LPS lipid A biosynthesis in Azorhizobium caulinodans (strain ATCC 43989 / DSM 5975 / JCM 20966 / LMG 6465 / NBRC 14845 / NCIMB 13405 / ORS 571)

Class: Bacterial outer membrane biogenesis

Member: Bifunctional protein GlmU, gene glmU (AZC_1718), UniProt A8I4D4, EC 2.7.7.23, 2.3.1.157
  alpha-D-glucosamine 1-phosphate + acetyl-CoA = N-acetyl-alpha-D-glucosamine 1-phosphate + CoA + H(+) [RHEA:13725]
  N-acetyl-alpha-D-glucosamine 1-phosphate + UTP + H(+) = UDP-N-acetyl-alpha-D-glucosamine + diphosphate [RHEA:13509]
  Cofactors: Mg(2+)
  Location: Cytoplasm
  Function: Catalyzes the last two sequential reactions in the de novo biosynthetic pathway for UDP-N-acetylglucosamine (UDP-GlcNAc). The C-terminal domain catalyzes the transfer of acetyl group from acetyl coenzyme A to glucosamine-1-phosphate (GlcN-1-P) to produce N-acetylglucosamine-1-phosphate (GlcNAc-1-P), which is converted into UDP-GlcNAc by the transfer of uridine 5-monophosphate (from uridine 5-triphosphate), a reaction catalyzed by the N-terminal domain.
  Evidence for the pathway: by sequence model
Member: UDP-3-O-acylglucosamine N-acyltransferase, gene lpxD (AZC_1702), UniProt A8I485, EC 2.3.1.191
  a UDP-3-O-[(3R)-3-hydroxyacyl]-alpha-D-glucosamine + a (3R)-hydroxyacyl-[ACP] = a UDP-2-N,3-O-bis[(3R)-3-hydroxyacyl]-alpha-D-glucosamine + holo-[ACP] + H(+) [RHEA:53836]
  Function: Catalyzes the N-acylation of UDP-3-O-acylglucosamine using 3-hydroxyacyl-ACP as the acyl donor. Is involved in the biosynthesis of lipid A, a phosphorylated glycolipid that anchors the lipopolysaccharide to the outer membrane of the cell.
  Evidence for the pathway: by sequence model
